Sim1: innate immunity interactions
Curated in InnateDB. Organism: Mus musculus.

- Sim1 interacts with ARNT (physical association). anti bait coimmunoprecipitation, epithelial cell, embryonic kidney cell line, PMID 11782478